Kinetic measurements of one enzymatic reaction
Homo sapiens: unspecific monooxygenase (EC 1.14.14.1).
  - forward direction; rate law Michaelis-Menten; recombinant; pH 7.4, 37 °C; concentration(5-Methoxy-N,N-diisopropyltryptamine) 1e-07 to 0.002 M, Vmax/Km(5-Methoxy-N,N-diisopropyltryptamine) 2167 M^-1 s^-1, concentration(unknown compound) 5e-09 to 1.25e-07 M, Km(5-Methoxy-N,N-diisopropyltryptamine) 2.67e-06 M, Vmax 0.0055 mol s^-1 mol^-1
Rattus norvegicus: unspecific monooxygenase (EC 1.14.14.1).
  - forward direction; rate law Michaelis-Menten; recombinant; pH 7.4, 37 °C; concentration(5-Hydroxy-N,N-diisopropyltryptamine) 1e-07 to 0.002 M, concentration(unknown compound) 5e-09 to 1.25e-07 M, Vmax/Km(5-Hydroxy-N,N-diisopropyltryptamine) 3333 M^-1 s^-1, Vmax 0.03367 mol s^-1 mol^-1, Km(5-Hydroxy-N,N-diisopropyltryptamine) 1.01e-05 M
  - forward direction; rate law Michaelis-Menten; recombinant; pH 7.4, 37 °C; concentration(5-Methoxy-N,N-diisopropyltryptamine) 1e-07 to 0.002 M, Vmax/Km(5-Methoxy-N,N-diisopropyltryptamine) 1000 M^-1 s^-1, concentration(unknown compound) 5e-09 to 1.25e-07 M, Km(5-Methoxy-N,N-diisopropyltryptamine) 0.000124 M, Vmax 0.1138 mol s^-1 mol^-1
  - forward direction; rate law Michaelis-Menten; recombinant; pH 7.4, 37 °C; Vmax/Km(5-Methoxy-N,N-diisopropyltryptamine) 50 M^-1 s^-1, Vmax 0.003 mol s^-1 mol^-1, concentration(5-Methoxy-N,N-diisopropyltryptamine) 1e-07 to 0.002 M, Km(5-Methoxy-N,N-diisopropyltryptamine) 6.88e-05 M, concentration(unknown compound) 5e-09 to 1.25e-07 M
  - forward direction; rate law Michaelis-Menten; recombinant; pH 7.4, 37 °C; concentration(5-Methoxy-N,N-diisopropyltryptamine) 1e-07 to 0.002 M, Vmax/Km(5-Methoxy-N,N-diisopropyltryptamine) 1.867e+06 M^-1 s^-1, concentration(unknown compound) 5e-09 to 1.25e-07 M, Vmax 0.1683 mol s^-1 mol^-1, Km(5-Methoxy-N,N-diisopropyltryptamine) 9e-08 M
  - forward direction; rate law Michaelis-Menten; pH 7.4, 37 °C; Vmax 6.8e-09 ± 2.783e-09 mol s^-1 g^-1, Vmax/Km(5-Methoxy-N,N-diisopropyltryptamine) 0.03583 ± 0.016 l g^-1 s^-1, concentration(unknown compound) 0.05 mg/ml, concentration(5-Methoxy-N,N-diisopropyltryptamine) 1e-07 to 0.002 M, Km(5-Methoxy-N,N-diisopropyltryptamine) 1.3e-07 ± 2e-08 M
  - forward direction; rate law Michaelis-Menten; pH 7.4, 37 °C; Km(5-Methoxy-N,N-diisopropyltryptamine) 0.000273 ± 0.000193 M, concentration(5-Methoxy-N,N-diisopropyltryptamine) 1e-07 to 0.002 M, Vmax 6.5e-09 ± 3.883e-09 mol s^-1 g^-1, Vmax/Km(5-Methoxy-N,N-diisopropyltryptamine) 3.317e-05 ± 2e-05 l g^-1 s^-1, concentration(unknown compound) 0.05 mg/ml
  - forward direction; rate law Michaelis-Menten; pH 7.4, 37 °C; concentration(5-Methoxy-N,N-diisopropyltryptamine) 1e-07 to 0.002 M, Km(5-Methoxy-N,N-diisopropyltryptamine) 7.08e-05 ± 1.19e-05 M, Vmax/Km(5-Methoxy-N,N-diisopropyltryptamine) 9.667e-05 ± 1.017e-05 l g^-1 s^-1, Vmax 6.767e-09 ± 5.5e-10 mol s^-1 g^-1, concentration(unknown compound) 0.05 mg/ml
  - forward direction; rate law Michaelis-Menten; pH 7.4, 37 °C; Vmax 6.733e-09 ± 1.367e-09 mol s^-1 g^-1, concentration(unknown compound) 0.05 mg/ml, Km(5-Methoxy-N,N-diisopropyltryptamine) 1.3e-07 ± 2e-08 M, concentration(5-Methoxy-N,N-diisopropyltryptamine) 1e-07 to 0.002 M, Vmax/Km(5-Methoxy-N,N-diisopropyltryptamine) 0.05283 ± 0.016 l g^-1 s^-1
  - forward direction; rate law Michaelis-Menten; pH 7.4, 37 °C; concentration(5-Methoxy-N,N-diisopropyltryptamine) 1e-07 to 0.002 M, Vmax 7.917e-09 ± 1.833e-09 mol s^-1 g^-1, concentration(unknown compound) 0.05 mg/ml, Km(5-Methoxy-N,N-diisopropyltryptamine) 2.1e-07 ± 4e-08 M, Vmax/Km(5-Methoxy-N,N-diisopropyltryptamine) 0.03633 ± 0.001833 l g^-1 s^-1
  - forward direction; rate law Michaelis-Menten; pH 7.4, 37 °C; concentration(unknown compound) 0.05 mg/ml, Km(5-Methoxy-N,N-diisopropyltryptamine) 0.00023 ± 0.000186 M, Vmax 8.933e-09 ± 6.433e-09 mol s^-1 g^-1, Vmax/Km(5-Methoxy-N,N-diisopropyltryptamine) 4.117e-05 ± 6.667e-06 l g^-1 s^-1, concentration(5-Methoxy-N,N-diisopropyltryptamine) 1e-07 to 0.002 M
  - forward direction; rate law Biphasic; pH 7.4, 37 °C; Km(5-Methoxy-N,N-diisopropyltryptamine) 0.000273 ± 0.000193 M, Vmax 6.5e-09 to 6.8e-09 mol s^-1 g^-1, concentration(5-Methoxy-N,N-diisopropyltryptamine) 1e-07 to 0.002 M, concentration(unknown compound) 0.05 mg/ml, Km(5-Methoxy-N,N-diisopropyltryptamine) 1.3e-07 ± 2e-08 M
  - forward direction; rate law Biphasic; pH 7.4, 37 °C; Km(5-Methoxy-N,N-diisopropyltryptamine) 7.08e-05 ± 1.19e-05 M, concentration(5-Methoxy-N,N-diisopropyltryptamine) 1e-07 to 0.002 M, concentration(unknown compound) 0.05 mg/ml, Km(5-Methoxy-N,N-diisopropyltryptamine) 1.3e-07 ± 2e-08 M, Vmax 6.733e-09 to 6.767e-09 mol s^-1 g^-1
  - forward direction; rate law Biphasic; pH 7.4, 37 °C; Km(5-Methoxy-N,N-diisopropyltryptamine) 0.00023 ± 0.000186 M, concentration(5-Methoxy-N,N-diisopropyltryptamine) 1e-07 to 0.002 M, Vmax 7.917e-09 to 8.933e-09 mol s^-1 g^-1, concentration(unknown compound) 0.05 mg/ml, Km(5-Methoxy-N,N-diisopropyltryptamine) 2.1e-07 ± 4e-08 M

Reaction: O2 + Reduced flavoprotein + 5-Methoxy-N,N-diisopropyltryptamine <-> H2O + Methanol + Oxidized flavoprotein + 5-Hydroxy-N,N-diisopropyltryptamine (SABIO-RK)